Reaction: H2O + 3 NADP+ + Ammonium hydroxide <-> 3 H+ + 3 NADPH + Nitrite (SABIO-RK)
Pathways: Metabolic pathways; Microbial metabolism in diverse environments; Nitrogen metabolism
KEGG Reaction: R00789